1-deoxy-D-xylulose 5-phosphate biosynthesis in Shewanella denitrificans (strain OS217 / ATCC BAA-1090 / DSM 15013)

Class: Metabolic intermediate biosynthesis

Sub-pathway: 1-deoxy-D-xylulose 5-phosphate from D-glyceraldehyde 3-phosphate and pyruvate
Step 1 of 1: 1-deoxy-D-xylulose-5-phosphate synthase, gene dxs (Sden_2571), UniProt Q12L26, EC 2.2.1.7
  D-glyceraldehyde 3-phosphate + pyruvate + H(+) = 1-deoxy-D-xylulose 5-phosphate + CO2 [RHEA:12605]
  Cofactors: Mg(2+), thiamine diphosphate
  Evidence for the pathway: by sequence model
